halofuginone
Type: synthetic organic

Targets:
Plasmodium falciparum prolyl-tRNA synthetase [PRS] (pEC50 9.1; plasmodium falciparum 3d7; SYBR Green assay; PMID 25995223)
Plasmodium falciparum prolyl-tRNA synthetase (pEC50 9.1; plasmodium falciparum dd2; SYBR Green assay; PMID 25995223)
Plasmodium falciparum prolyl-tRNA synthetase (pIC50 7.8; plasmodium berghei; PMID 22438279)